Pathway figure: FoxO1 is a Positive Regulator of Bone Formation by Favoring Protein Synthesis and Resistance to Oxidative Stress in Osteoblasts
Paper: FoxO1 is a Positive Regulator of Bone Formation by Favoring Protein Synthesis and Resistance to Oxidative Stress in Osteoblasts. Marie-Therese Rached, et al. Cell Metab. ;11(2):147. PMC2820405, Figure 7
Candidate Homo sapiens genes, from OCR of the figure and alias matching: ATF4, TP53, CDKN2A

Caption: Under physiological levels of stress, FoxO1 shuttles between the nucleus and the cytoplasm. In the nucleus, FoxO1 interacts with ATF4. This interaction promotes the transcriptional activity of FoxO1 and is required for amino acid import and protein synthesis. Normal protein synthesis allows FoxO1 to orchestrate an anti-oxidant defense mechanism that maintains redox balance by suppressing expression of p19ARF and p16 and downstream activation of their target protein p53. Transcriptional repression of the p19ARF/p16/p53 pathway prevents cell cycle arrest in osteoblasts and maintains their normal proliferation and bone homeostasis
